Tetrachlorodibenzodioxin
Salvelinus namaycush, Comparative Toxicogenomics Database, MeSH D013749

Tetrachlorodibenzodioxin results in increased expression of mRNA:
- CYP1A (PMID 11000095)
